iEcHS_1320: Cell Envelope Biosynthesis
Organism: Escherichia coli HS
129 reactions and 46 genes.

- Acetoacetyl-ACP + H+ + Nicotinamide adenine dinucleotide phosphate - reduced ⇌ (3R)-3-Hydroxyacyl-[acyl-carrier protein] + Nicotinamide adenine dinucleotide phosphate in the cytosol. 3-oxoacyl-[acyl-carrier-protein] reductase (n-C4:0) (EC 1.1.1.100), encoded by fabG.
- (3R)-3-Hydroxyacyl-[acyl-carrier protein] → But-2-enoyl-[acyl-carrier protein] + H2O in the cytosol. 3-hydroxyacyl-[acyl-carrier-protein] dehydratase (n-C4:0) (EC 4.2.1.58), encoded by fabA or fabZ.
- But-2-enoyl-[acyl-carrier protein] + H+ + Nicotinamide adenine dinucleotide - reduced → Butyryl-ACP (n-C4:0ACP) + Nicotinamide adenine dinucleotide in the cytosol. Enoyl-[acyl-carrier-protein] reductase (NADH) (n-C4:0) (EC 2.3.1.-), encoded by fabI.
- Butyryl-ACP (n-C4:0ACP) + H+ + Malonyl-[acyl-carrier protein] → 3-Oxohexanoyl-[acyl-carrier protein] + Acyl carrier protein + CO2 in the cytosol. 3-oxoacyl-[acyl-carrier-protein] synthase (n-C6:0) (EC 2.3.1.86), encoded by fabF or fabB.
- 3-Oxohexanoyl-[acyl-carrier protein] + H+ + Nicotinamide adenine dinucleotide phosphate - reduced ⇌ (R)-3-Hydroxyhexanoyl-[acyl-carrier protein] + Nicotinamide adenine dinucleotide phosphate in the cytosol. 3-oxoacyl-[acyl-carrier-protein] reductase (n-C6:0) (EC 2.3.1.86, 2.3.1.-, 2.3.1.85, 1.1.1.100), encoded by fabG.
- (R)-3-Hydroxyhexanoyl-[acyl-carrier protein] → H2O + Trans-Hex-2-enoyl-[acyl-carrier protein] in the cytosol. 3-hydroxyacyl-[acyl-carrier-protein] dehydratase (n-C6:0) (EC 2.3.1.85, 4.2.1.58, 2.3.1.86, 4.2.1.59, 2.3.1.-), encoded by fabA or fabZ.
- H+ + Nicotinamide adenine dinucleotide - reduced + Trans-Hex-2-enoyl-[acyl-carrier protein] → Hexanoyl-ACP (n-C6:0ACP) + Nicotinamide adenine dinucleotide in the cytosol. Enoyl-[acyl-carrier-protein] reductase (NADH) (n-C6:0) (EC 2.3.1.-), encoded by fabI.
- H+ + Hexanoyl-ACP (n-C6:0ACP) + Malonyl-[acyl-carrier protein] → 3-Oxooctanoyl-[acyl-carrier protein] + Acyl carrier protein + CO2 in the cytosol. 3-oxoacyl-[acyl-carrier-protein] synthase (n-C8:0) (EC 2.3.1.86), encoded by fabB or fabF.
- 3-Oxooctanoyl-[acyl-carrier protein] + H+ + Nicotinamide adenine dinucleotide phosphate - reduced ⇌ (R)-3-Hydroxyoctanoyl-[acyl-carrier protein] + Nicotinamide adenine dinucleotide phosphate in the cytosol. 3-oxoacyl-[acyl-carrier-protein] reductase (n-C8:0) (EC 2.3.1.86, 2.3.1.-, 2.3.1.85, 1.1.1.100), encoded by fabG.
- (R)-3-Hydroxyoctanoyl-[acyl-carrier protein] → H2O + Trans-Oct-2-enoyl-[acyl-carrier protein] in the cytosol. 3-hydroxyacyl-[acyl-carrier-protein] dehydratase (n-C8:0) (EC 2.3.1.85, 4.2.1.58, 2.3.1.86, 4.2.1.61, 4.2.1.59, 2.3.1.-), encoded by fabA or fabZ.
- H+ + Nicotinamide adenine dinucleotide - reduced + Trans-Oct-2-enoyl-[acyl-carrier protein] → Nicotinamide adenine dinucleotide + Octanoyl-ACP (n-C8:0ACP) in the cytosol. Enoyl-[acyl-carrier-protein] reductase (NADH) (n-C8:0) (EC 2.3.1.-), encoded by fabI.
- H+ + Malonyl-[acyl-carrier protein] + Octanoyl-ACP (n-C8:0ACP) → 3-Oxodecanoyl-[acyl-carrier protein] + Acyl carrier protein + CO2 in the cytosol. 3-oxoacyl-[acyl-carrier-protein] synthase (n-C10:0) (EC 2.3.1.86), encoded by fabB or fabF.
- 3-Oxodecanoyl-[acyl-carrier protein] + H+ + Nicotinamide adenine dinucleotide phosphate - reduced ⇌ (R)-3-Hydroxydecanoyl-[acyl-carrier protein] + Nicotinamide adenine dinucleotide phosphate in the cytosol. 3-oxoacyl-[acyl-carrier-protein] reductase (n-C10:0) (EC 2.3.1.86, 2.3.1.-, 2.3.1.85, 1.1.1.100), encoded by fabG.
- (R)-3-Hydroxydecanoyl-[acyl-carrier protein] → H2O + Trans-Dec-2-enoyl-[acyl-carrier protein] in the cytosol. 3-hydroxyacyl-[acyl-carrier-protein] dehydratase (n-C10:0) (EC 2.3.1.85, 4.2.1.58, 4.2.1.60, 2.3.1.86, 4.2.1.61, 4.2.1.59, 2.3.1.-), encoded by fabA or fabZ.
- H+ + Nicotinamide adenine dinucleotide - reduced + Trans-Dec-2-enoyl-[acyl-carrier protein] → Decanoyl-ACP (n-C10:0ACP) + Nicotinamide adenine dinucleotide in the cytosol. Enoyl-[acyl-carrier-protein] reductase (NADH) (n-C10:0) (EC 2.3.1.-), encoded by fabI.
- Decanoyl-ACP (n-C10:0ACP) + H+ + Malonyl-[acyl-carrier protein] → 3-Oxododecanoyl-[acyl-carrier protein] + Acyl carrier protein + CO2 in the cytosol. 3-oxoacyl-[acyl-carrier-protein] synthase (n-C12:0) (EC 2.3.1.86), encoded by fabF or fabB.
- 3-Oxododecanoyl-[acyl-carrier protein] + H+ + Nicotinamide adenine dinucleotide phosphate - reduced ⇌ (R)-3-Hydroxydodecanoyl-[acyl-carrier protein] + Nicotinamide adenine dinucleotide phosphate in the cytosol. 3-oxoacyl-[acyl-carrier-protein] reductase (n-C12:0) (EC 2.3.1.86, 2.3.1.-, 2.3.1.85, 1.1.1.100), encoded by fabG.
- (R)-3-Hydroxydodecanoyl-[acyl-carrier protein] → H2O + Trans-Dodec-2-enoyl-[acyl-carrier protein] in the cytosol. 3-hydroxyacyl-[acyl-carrier-protein] dehydratase (n-C12:0) (EC 2.3.1.85, 4.2.1.58, 4.2.1.60, 2.3.1.86, 4.2.1.61, 4.2.1.59, 2.3.1.-), encoded by fabZ or fabA.
- H+ + Nicotinamide adenine dinucleotide - reduced + Trans-Dodec-2-enoyl-[acyl-carrier protein] → Dodecanoyl-ACP (n-C12:0ACP) + Nicotinamide adenine dinucleotide in the cytosol. Enoyl-[acyl-carrier-protein] reductase (NADH) (n-C12:0) (EC 2.3.1.-), encoded by fabI.
- Dodecanoyl-ACP (n-C12:0ACP) + H+ + Malonyl-[acyl-carrier protein] → 3-Oxotetradecanoyl-[acyl-carrier protein] + Acyl carrier protein + CO2 in the cytosol. 3-oxoacyl-[acyl-carrier-protein] synthase (n-C14:0) (EC 2.3.1.86), encoded by fabB or fabF.
- 3-Oxotetradecanoyl-[acyl-carrier protein] + H+ + Nicotinamide adenine dinucleotide phosphate - reduced ⇌ (R)-3-Hydroxytetradecanoyl-[acyl-carrier protein] + Nicotinamide adenine dinucleotide phosphate in the cytosol. 3-oxoacyl-[acyl-carrier-protein] reductase (n-C14:0) (EC 2.3.1.86, 2.3.1.-, 2.3.1.85, 1.1.1.100), encoded by fabG.
- (R)-3-Hydroxytetradecanoyl-[acyl-carrier protein] → H2O + Trans-Tetradec-2-enoyl-[acyl-carrier protein] in the cytosol. 3-hydroxyacyl-[acyl-carrier-protein] dehydratase (n-C14:0) (EC 2.3.1.85, 2.3.1.86, 4.2.1.61, 4.2.1.59, 2.3.1.-), encoded by fabA or fabZ.
- H+ + Nicotinamide adenine dinucleotide - reduced + Trans-Tetradec-2-enoyl-[acyl-carrier protein] → Myristoyl-ACP (n-C14:0ACP) + Nicotinamide adenine dinucleotide in the cytosol. Enoyl-[acyl-carrier-protein] reductase (NADH) (n-C14:0) (EC 2.3.1.-), encoded by fabI.
- H+ + Malonyl-[acyl-carrier protein] + Myristoyl-ACP (n-C14:0ACP) → 3-Oxohexadecanoyl-[acyl-carrier protein] + Acyl carrier protein + CO2 in the cytosol. 3-oxoacyl-[acyl-carrier-protein] synthase (n-C16:0) (EC 2.3.1.86), encoded by fabB or fabF.
- 3-Oxohexadecanoyl-[acyl-carrier protein] + H+ + Nicotinamide adenine dinucleotide phosphate - reduced ⇌ R-3-hydroxypalmitoyl-[acyl-carrier protein] + Nicotinamide adenine dinucleotide phosphate in the cytosol. 3-oxoacyl-[acyl-carrier-protein] reductase (n-C16:0) (EC 2.3.1.86, 2.3.1.-, 2.3.1.85, 1.1.1.100), encoded by fabG.
- R-3-hydroxypalmitoyl-[acyl-carrier protein] → H2O + Trans-Hexadec-2-enoyl-[acyl-carrier protein] in the cytosol. 3-hydroxyacyl-[acyl-carrier-protein] dehydratase (n-C16:0) (EC 2.3.1.85, 2.3.1.86, 4.2.1.61, 4.2.1.59, 2.3.1.-), encoded by fabA or fabZ.
- H+ + Nicotinamide adenine dinucleotide - reduced + Trans-Hexadec-2-enoyl-[acyl-carrier protein] → Nicotinamide adenine dinucleotide + Palmitoyl-ACP (n-C16:0ACP) in the cytosol. Enoyl-[acyl-carrier-protein] reductase (NADH) (n-C16:0) (EC 1.3.1.9), encoded by fabI.
- H+ + Malonyl-[acyl-carrier protein] + Palmitoyl-ACP (n-C16:0ACP) → 3-Oxooctadecanoyl-[acyl-carrier protein] + Acyl carrier protein + CO2 in the cytosol. 3-oxoacyl-[acyl-carrier-protein] synthase (n-C18:0) (EC 2.3.1.41), encoded by fabF or fabB.
- 3-Oxooctadecanoyl-[acyl-carrier protein] + H+ + Nicotinamide adenine dinucleotide phosphate - reduced ⇌ (R)-3-Hydroxyoctadecanoyl-[acyl-carrier protein] + Nicotinamide adenine dinucleotide phosphate in the cytosol. 3-oxoacyl-[acyl-carrier-protein] reductase (n-C18:0) (EC 1.1.1.100), encoded by fabG.
- (R)-3-Hydroxyoctadecanoyl-[acyl-carrier protein] → H2O + Trans-octadec-2-enoyl-[acyl-carrier protein] in the cytosol. 3-hydroxyacyl-[acyl-carrier-protein] dehydratase (n-C18:0) (EC 4.2.1.61, 4.2.1.-, 2.3.1.-), encoded by fabA or fabZ.
- H+ + Nicotinamide adenine dinucleotide - reduced + Trans-octadec-2-enoyl-[acyl-carrier protein] → Nicotinamide adenine dinucleotide + Octadecanoyl-ACP (n-C18:0ACP) in the cytosol. Enoyl-[acyl-carrier-protein] reductase (NADH) (n-C18:0) (EC 1.3.1.9), encoded by fabI.
- H+ + Nicotinamide adenine dinucleotide phosphate - reduced + Trans-octadec-2-enoyl-[acyl-carrier protein] → Nicotinamide adenine dinucleotide phosphate + Octadecanoyl-ACP (n-C18:0ACP) in the cytosol. Enoyl-[acyl-carrier-protein] reductase (NADPH) (n-C18:0) (EC 1.3.1.10), encoded by fabI.
- Acyl carrier protein + ATP + Hexadecenoate (n-C16:1) → AMP + Cis-hexadec-9-enoyl-[acyl-carrier protein] (n-C16:1) + Diphosphate in the cytosol. Acyl-[acyl-carrier-protein] synthetase  (n-C16:1), encoded by aas and acpP.
- H+ + Cis-hexadec-9-enoyl-[acyl-carrier protein] (n-C16:1) + Malonyl-[acyl-carrier protein] → 3-oxo-cis-vacc-11-enoyl-[acyl-carrier protein] + Acyl carrier protein + CO2 in the cytosol. 3-oxoacyl-[acyl-carrier-protein] synthase (n-C18:1) (EC 2.3.1.179), encoded by fabF.
- 3-oxo-cis-vacc-11-enoyl-[acyl-carrier protein] + H+ + Nicotinamide adenine dinucleotide phosphate - reduced → (R)-3-hydroxy-cis-vacc-11-enoyl-[acyl-carrier protein] + Nicotinamide adenine dinucleotide phosphate in the cytosol. 3-oxoacyl-[acyl-carrier-protein] reductase (n-C18:1) (EC 1.1.1.100), encoded by fabG.
- (R)-3-hydroxy-cis-vacc-11-enoyl-[acyl-carrier protein] → H2O + Trans-3-cis-11-vacceoyl-[acyl-carrier protein] in the cytosol. 3-hydroxyacyl-[acyl-carrier-protein] dehydratase (n-C18:1) (EC 4.2.1.61), encoded by fabA or fabZ.
- H+ + Nicotinamide adenine dinucleotide - reduced + Trans-3-cis-11-vacceoyl-[acyl-carrier protein] → Nicotinamide adenine dinucleotide + Cis-octadec-11-enoyl-[acyl-carrier protein] (n-C18:1) in the cytosol. Enoyl-[acyl-carrier-protein] reductase (NADH) (n-C18:1) (EC 1.3.1.9), encoded by fabI.
- H+ + Nicotinamide adenine dinucleotide phosphate - reduced + Trans-3-cis-11-vacceoyl-[acyl-carrier protein] → Nicotinamide adenine dinucleotide phosphate + Cis-octadec-11-enoyl-[acyl-carrier protein] (n-C18:1) in the cytosol. Enoyl-[acyl-carrier-protein] reductase (NADPH) (n-C18:1) (EC 1.3.1.10), encoded by fabI.
- Acyl carrier protein + ATP + Octadecenoate (n-C18:1) → AMP + Cis-octadec-11-enoyl-[acyl-carrier protein] (n-C18:1) + Diphosphate in the cytosol. Acyl-[acyl-carrier-protein] synthetase  (n-C18:1), encoded by aas and acpP.
- Acyl carrier protein + ATP + Octadecanoate (n-C18:0) → AMP + Octadecanoyl-ACP (n-C18:0ACP) + Diphosphate in the cytosol. Acyl-[acyl-carrier-protein] synthetase  (n-C18:0) (EC 6.2.1.20), encoded by aas and acpP.
- Acyl carrier protein + ATP + Dodecanoate (n-C12:0) → AMP + Dodecanoyl-ACP (n-C12:0ACP) + Diphosphate in the cytosol. Acyl-[acyl-carrier-protein] synthetase  (n-C12:0) (EC 6.2.1.), encoded by aas and acpP.
- Dodecanoyl-ACP (n-C12:0ACP) + H2O → Acyl carrier protein + Dodecanoate (n-C12:0) + H+ in the cytosol. Fatty-acyl-ACP hydrolase (EC 3.1.2.21), encoded by acpH.
- Acyl carrier protein + ATP + Decanoate (n-C10:0) → AMP + Decanoyl-ACP (n-C10:0ACP) + Diphosphate in the cytosol. Acyl-[acyl-carrier-protein] synthetase  (n-C10:0) (EC 6.2.1.20), encoded by aas and acpP.
- Decanoyl-ACP (n-C10:0ACP) + H2O → Acyl carrier protein + Decanoate (n-C10:0) + H+ in the cytosol. Fatty-acyl-ACP hydrolase (EC 3.1.2.21), encoded by acpH.
- Acyl carrier protein + ATP + Octanoate (n-C8:0) → AMP + Octanoyl-ACP (n-C8:0ACP) + Diphosphate in the cytosol. Acyl-[acyl-carrier-protein] synthetase  (n-C8:0) (EC 6.2.1.), encoded by aas and acpP.
- H2O + Octanoyl-ACP (n-C8:0ACP) → Acyl carrier protein + H+ + Octanoate (n-C8:0) in the cytosol. Fatty-acyl-ACP hydrolase (EC 3.1.2.21), encoded by acpH.
- Acyl carrier protein + ATP + Tetradecanoate (n-C14:0) → AMP + Myristoyl-ACP (n-C14:0ACP) + Diphosphate in the cytosol. Acyl-[acyl-carrier-protein] synthetase (n-C14:0) (EC 6.2.1.20), encoded by aas and acpP.
- H2O + Myristoyl-ACP (n-C14:0ACP) → Acyl carrier protein + H+ + Tetradecanoate (n-C14:0) in the cytosol. Fatty-acyl-ACP hydrolase (EC 3.1.2.14), encoded by acpH.
- Acyl carrier protein + ATP + Tetradecenoate (n-C14:1) → AMP + Diphosphate + Cis-tetradec-7-enoyl-[acyl-carrier protein] (n-C14:1) in the cytosol. Acyl-[acyl-carrier-protein] synthetase  (n-C14:1) (EC 6.2.1.20), encoded by aas and acpP.
- H+ + Malonyl-[acyl-carrier protein] + Cis-tetradec-7-enoyl-[acyl-carrier protein] (n-C14:1) → 3-oxo-cis-palm-9-eoyl-[acyl-carrier protein] + Acyl carrier protein + CO2 in the cytosol. 3-oxoacyl-[acyl-carrier-protein] synthase (n-C16:1) (EC 2.3.1.41), encoded by fabB.
- 3-oxo-cis-palm-9-eoyl-[acyl-carrier protein] + H+ + Nicotinamide adenine dinucleotide phosphate - reduced → (R)-3-hydroxy-cis-palm-9-eoyl-[acyl-carrier protein] + Nicotinamide adenine dinucleotide phosphate in the cytosol. 3-oxoacyl-[acyl-carrier-protein] reductase (n-C16:1) (EC 1.1.1.100), encoded by fabG.
- (R)-3-hydroxy-cis-palm-9-eoyl-[acyl-carrier protein] → H2O + Trans-3-cis-9-palmitoleoyl-[acyl-carrier protein] in the cytosol. 3-hydroxyacyl-[acyl-carrier-protein] dehydratase (n-C16:1) (EC 4.2.1.61), encoded by fabZ or fabA.
- H+ + Nicotinamide adenine dinucleotide - reduced + Trans-3-cis-9-palmitoleoyl-[acyl-carrier protein] → Cis-hexadec-9-enoyl-[acyl-carrier protein] (n-C16:1) + Nicotinamide adenine dinucleotide in the cytosol. Enoyl-[acyl-carrier-protein] reductase (NADH) (n-C16:1) (EC 1.3.1.9), encoded by fabI.
- H2O + Cis-hexadec-9-enoyl-[acyl-carrier protein] (n-C16:1) → Acyl carrier protein + H+ + Hexadecenoate (n-C16:1) in the cytosol. Fatty-acyl-ACP hydrolase (EC 3.1.2.14), encoded by acpH.
- Acyl carrier protein + ATP + Hexadecanoate (n-C16:0) → AMP + Palmitoyl-ACP (n-C16:0ACP) + Diphosphate in the cytosol. Acyl-[acyl-carrier-protein] synthetase  (n-C16:0) (EC 6.2.1.20), encoded by aas and acpP.
- H2O + Palmitoyl-ACP (n-C16:0ACP) → Acyl carrier protein + H+ + Hexadecanoate (n-C16:0) in the cytosol. Fatty-acyl-ACP hydrolase (EC 3.1.2.14), encoded by acpH.
- H+ + Nicotinamide adenine dinucleotide phosphate - reduced + Trans-3-cis-9-palmitoleoyl-[acyl-carrier protein] → Cis-hexadec-9-enoyl-[acyl-carrier protein] (n-C16:1) + Nicotinamide adenine dinucleotide phosphate in the cytosol. Enoyl-[acyl-carrier-protein] reductase (NADPH) (n-C16:1) (EC 1.3.1.10), encoded by fabI.
- H2O + Cis-tetradec-7-enoyl-[acyl-carrier protein] (n-C14:1) → Acyl carrier protein + H+ + Tetradecenoate (n-C14:1) in the cytosol. Fatty-acyl-ACP hydrolase (EC 3.1.2.14), encoded by acpH.
- H+ + Nicotinamide adenine dinucleotide phosphate - reduced + Trans-Hexadec-2-enoyl-[acyl-carrier protein] → Nicotinamide adenine dinucleotide phosphate + Palmitoyl-ACP (n-C16:0ACP) in the cytosol. Enoyl-[acyl-carrier-protein] reductase (NADPH) (n-C16:0) (EC 1.3.1.10), encoded by fabI.
- H+ + Nicotinamide adenine dinucleotide phosphate - reduced + Trans-Tetradec-2-enoyl-[acyl-carrier protein] → Myristoyl-ACP (n-C14:0ACP) + Nicotinamide adenine dinucleotide phosphate in the cytosol. Enoyl-[acyl-carrier-protein] reductase (NADPH) (n-C14:0) (EC 2.3.1.86), encoded by fabI.
- H+ + Nicotinamide adenine dinucleotide phosphate - reduced + Trans-Dodec-2-enoyl-[acyl-carrier protein] → Dodecanoyl-ACP (n-C12:0ACP) + Nicotinamide adenine dinucleotide phosphate in the cytosol. Enoyl-[acyl-carrier-protein] reductase (NADPH) (n-C12:0) (EC 2.3.1.86), encoded by fabI.
- H+ + Nicotinamide adenine dinucleotide phosphate - reduced + Trans-Dec-2-enoyl-[acyl-carrier protein] → Decanoyl-ACP (n-C10:0ACP) + Nicotinamide adenine dinucleotide phosphate in the cytosol. Enoyl-[acyl-carrier-protein] reductase (NADPH) (n-C10:0) (EC 2.3.1.86), encoded by fabI.
- Trans-Dec-2-enoyl-[acyl-carrier protein] ⇌ Cis-dec-3-enoyl-[acyl-carrier protein] (n-C10:1) in the cytosol. Trans-2-decenoyl-ACP isomerase, encoded by fabA.
- Cis-dec-3-enoyl-[acyl-carrier protein] (n-C10:1) + H+ + Malonyl-[acyl-carrier protein] → 3-oxo-cis-dodec-5-enoyl-[acyl-carrier protein] + Acyl carrier protein + CO2 in the cytosol. 3-oxoacyl-[acyl-carrier-protein] synthase (n-C12:1) (EC 2.3.1.41), encoded by fabB.
- 3-oxo-cis-dodec-5-enoyl-[acyl-carrier protein] + H+ + Nicotinamide adenine dinucleotide phosphate - reduced → (R)-3-hydroxy-cis-dodec-5-enoyl-[acyl-carrier protein] + Nicotinamide adenine dinucleotide phosphate in the cytosol. 3-oxoacyl-[acyl-carrier-protein] reductase (n-C12:1) (EC 1.1.1.100), encoded by fabG.
- (R)-3-hydroxy-cis-dodec-5-enoyl-[acyl-carrier protein] → H2O + Trans-3-cis-5-dodecenoyl-[acyl-carrier protein] in the cytosol. 3-hydroxyacyl-[acyl-carrier-protein] dehydratase (n-C12:1) (EC 4.2.1.61), encoded by fabZ or fabA.
- H+ + Nicotinamide adenine dinucleotide - reduced + Trans-3-cis-5-dodecenoyl-[acyl-carrier protein] → Cis-dodec-5-enoyl-[acyl-carrier protein] (n-C12:1) + Nicotinamide adenine dinucleotide in the cytosol. Enoyl-[acyl-carrier-protein] reductase (NADH) (n-C12:1) (EC 1.3.1.9), encoded by fabI.
- Cis-dodec-5-enoyl-[acyl-carrier protein] (n-C12:1) + H+ + Malonyl-[acyl-carrier protein] → 3-oxo-cis-myristol-7-eoyl-[acyl-carrier protein] + Acyl carrier protein + CO2 in the cytosol. 3-oxoacyl-[acyl-carrier-protein] synthase (n-C14:1) (EC 2.3.1.41), encoded by fabB.
- 3-oxo-cis-myristol-7-eoyl-[acyl-carrier protein] + H+ + Nicotinamide adenine dinucleotide phosphate - reduced → (R)-3-hydroxy-cis-myristol-7-eoyl-[acyl-carrier protein] + Nicotinamide adenine dinucleotide phosphate in the cytosol. 3-oxoacyl-[acyl-carrier-protein] reductase (n-C14:1) (EC 1.1.1.100), encoded by fabG.
- (R)-3-hydroxy-cis-myristol-7-eoyl-[acyl-carrier protein] → H2O + Trans-3-cis-7-myristoleoyl-[acyl-carrier protein] in the cytosol. 3-hydroxyacyl-[acyl-carrier-protein] dehydratase (n-C14:1) (EC 4.2.1.61), encoded by fabA or fabZ.
- H+ + Nicotinamide adenine dinucleotide - reduced + Trans-3-cis-7-myristoleoyl-[acyl-carrier protein] → Nicotinamide adenine dinucleotide + Cis-tetradec-7-enoyl-[acyl-carrier protein] (n-C14:1) in the cytosol. Enoyl-[acyl-carrier-protein] reductase (NADH) (n-C14:1) (EC 1.3.1.9), encoded by fabI.
- H+ + Nicotinamide adenine dinucleotide phosphate - reduced + Trans-3-cis-7-myristoleoyl-[acyl-carrier protein] → Nicotinamide adenine dinucleotide phosphate + Cis-tetradec-7-enoyl-[acyl-carrier protein] (n-C14:1) in the cytosol. Enoyl-[acyl-carrier-protein] reductase (NADPH) (n-C14:1) (EC 1.3.1.10), encoded by fabI.
- H+ + Nicotinamide adenine dinucleotide phosphate - reduced + Trans-3-cis-5-dodecenoyl-[acyl-carrier protein] → Cis-dodec-5-enoyl-[acyl-carrier protein] (n-C12:1) + Nicotinamide adenine dinucleotide phosphate in the cytosol. Enoyl-[acyl-carrier-protein] reductase (NADPH) (n-C12:1) (EC 1.3.1.10), encoded by fabI.
- H+ + Nicotinamide adenine dinucleotide phosphate - reduced + Trans-Oct-2-enoyl-[acyl-carrier protein] → Nicotinamide adenine dinucleotide phosphate + Octanoyl-ACP (n-C8:0ACP) in the cytosol. Enoyl-[acyl-carrier-protein] reductase (NADPH) (n-C8:0) (EC 2.3.1.86), encoded by fabI.
- H+ + Nicotinamide adenine dinucleotide phosphate - reduced + Trans-Hex-2-enoyl-[acyl-carrier protein] → Hexanoyl-ACP (n-C6:0ACP) + Nicotinamide adenine dinucleotide phosphate in the cytosol. Enoyl-[acyl-carrier-protein] reductase (NADPH) (n-C6:0) (EC 2.3.1.86), encoded by fabI.
- But-2-enoyl-[acyl-carrier protein] + H+ + Nicotinamide adenine dinucleotide phosphate - reduced → Butyryl-ACP (n-C4:0ACP) + Nicotinamide adenine dinucleotide phosphate in the cytosol. Enoyl-[acyl-carrier-protein] reductase (NADPH) (n-C4:0) (EC 2.3.1.86), encoded by fabI.
- 2 D-Alanine + ATP ⇌ ADP + D-Alanyl-D-alanine + H+ + Phosphate in the cytosol. D-alanine-D-alanine ligase (reversible) (EC 6.3.2.4), encoded by ddlA or ddlB.
- D-Alanyl-D-alanine + ATP + UDP-N-acetylmuramoyl-L-alanyl-D-gamma-glutamyl-meso-2,6-diaminopimelate → ADP + H+ + Phosphate + UDP-N-acetylmuramoyl-L-alanyl-D-glutamyl-meso-2,6-diaminopimeloyl-D-alanyl-D-alanine in the cytosol. UDP-N-acetylmuramoyl-L-alanyl-D-glutamyl-meso-2,6-diaminopimeloyl-D-alanyl-D-alanine synthetase (EC 6.3.2.10), encoded by murF.
- Undecaprenyl phosphate + UDP-N-acetylmuramoyl-L-alanyl-D-glutamyl-meso-2,6-diaminopimeloyl-D-alanyl-D-alanine → Undecaprenyl-diphospho-N-acetylmuramoyl-L-alanyl-D-glutamyl-meso-2,6-diaminopimeloyl-D-alanyl-D-alanine + UMP in the cytosol. Phospho-N-acetylmuramoyl-pentapeptide-transferase (meso-2,6-diaminopimelate) (EC 2.7.8.13), encoded by mraY.
- UDP-N-acetyl-D-glucosamine + Undecaprenyl-diphospho-N-acetylmuramoyl-L-alanyl-D-glutamyl-meso-2,6-diaminopimeloyl-D-alanyl-D-alanine → H+ + Undecaprenyl-diphospho-N-acetylmuramoyl-(N-acetylglucosamine)-L-ala-D-glu-meso-2,6-diaminopimeloyl-D-ala-D-ala + UDP in the cytosol. UDP-N-acetylglucosamine-N-acetylmuramyl-(pentapeptide)pyrophosphoryl-undecaprenol N-acetylglucosamine transferase (EC 2.4.1.227), encoded by murG.
- Ethanolamine → Acetaldehyde + Ammonium in the cytosol. Ethanolamine ammonia-lyase (EC 4.3.1.7), encoded by eutC and eutB.
- ATP [cytosol] + Coenzyme A [cytosol] + Decanoate (n-C10:0) [periplasm] + H+ [periplasm] → AMP [cytosol] + Decanoyl-CoA (n-C10:0CoA) [cytosol] + H+ [cytosol] + Diphosphate [cytosol]. Fatty-acid-CoA ligase (decanoate transport via vectoral Co-A coupling), encoded by fadD.
- Decanoyl-CoA (n-C10:0CoA) + H2O → Coenzyme A + Decanoate (n-C10:0) + H+ in the cytosol. Fatty-acid-CoA thioesterase (decanoate) (EC 3.1.2.2), encoded by tesB.
- ATP [cytosol] + Coenzyme A [cytosol] + Dodecanoate (n-C12:0) [periplasm] + H+ [periplasm] → AMP [cytosol] + Dodecanoyl-CoA (n-C12:0CoA) [cytosol] + H+ [cytosol] + Diphosphate [cytosol]. Fatty-acid-CoA ligase (dodecanoate transport via vectoral Co-A coupling), encoded by fadD.
- Dodecanoyl-CoA (n-C12:0CoA) + H2O → Coenzyme A + Dodecanoate (n-C12:0) + H+ in the cytosol. Fatty-acid-CoA thioesterase (dodecanoate) (EC 3.1.2.2), encoded by tesB.
- ATP [cytosol] + Coenzyme A [cytosol] + H+ [periplasm] + Tetradecanoate (n-C14:0) [periplasm] → AMP [cytosol] + H+ [cytosol] + Diphosphate [cytosol] + Tetradecanoyl-CoA (n-C14:0CoA) [cytosol]. Fatty-acid-CoA ligase (tetradecanoate transport via vectoral Co-A coupling), encoded by fadD.
- H2O + Tetradecanoyl-CoA (n-C14:0CoA) → Coenzyme A + H+ + Tetradecanoate (n-C14:0) in the cytosol. Fatty-acid-CoA thioesterase (tetradecanoate) (EC 3.1.2.2), encoded by tesB.
- ATP [cytosol] + Coenzyme A [cytosol] + H+ [periplasm] + Tetradecenoate (n-C14:1) [periplasm] → AMP [cytosol] + H+ [cytosol] + Diphosphate [cytosol] + Tetradecenoyl-CoA (n-C14:1CoA) [cytosol]. Fatty-acid-CoA ligase (tetradecenoate transport via vectoral Co-A coupling), encoded by fadD.
- H2O + Tetradecenoyl-CoA (n-C14:1CoA) → Coenzyme A + H+ + Tetradecenoate (n-C14:1) in the cytosol. Fatty-acid-CoA thioesterase (tetradecenoate), encoded by tesB.
- ATP [cytosol] + Coenzyme A [cytosol] + H+ [periplasm] + Hexadecanoate (n-C16:0) [periplasm] → AMP [cytosol] + H+ [cytosol] + Palmitoyl-CoA (n-C16:0CoA) [cytosol] + Diphosphate [cytosol]. Fatty-acid-CoA ligase (hexadecanoate transport via vectoral Co-A coupling), encoded by fadD.
- H2O + Palmitoyl-CoA (n-C16:0CoA) → Coenzyme A + H+ + Hexadecanoate (n-C16:0) in the cytosol. Fatty-acid-CoA thioesterase (hexadecanoate) (EC 3.1.2.22, 3.1.2.2), encoded by tesB.
- ATP [cytosol] + Coenzyme A [cytosol] + H+ [periplasm] + Hexadecenoate (n-C16:1) [periplasm] → AMP [cytosol] + H+ [cytosol] + Hexadecenoyl-CoA (n-C16:1CoA) [cytosol] + Diphosphate [cytosol]. Fatty-acid-CoA ligase (hexadecenoate transport via vectoral Co-A coupling), encoded by fadD.
- H2O + Hexadecenoyl-CoA (n-C16:1CoA) → Coenzyme A + H+ + Hexadecenoate (n-C16:1) in the cytosol. Fatty-acid-CoA thioesterase (hexadecenoate), encoded by tesB.
- ATP [cytosol] + Coenzyme A [cytosol] + H+ [periplasm] + Octadecanoate (n-C18:0) [periplasm] → AMP [cytosol] + H+ [cytosol] + Diphosphate [cytosol] + Stearoyl-CoA (n-C18:0CoA) [cytosol]. Fatty-acid-CoA ligase (octadecanoate transport via vectoral Co-A coupling), encoded by fadD.
- H2O + Stearoyl-CoA (n-C18:0CoA) → Coenzyme A + H+ + Octadecanoate (n-C18:0) in the cytosol. Fatty-acid-CoA thioesterase (octadecanoate) (EC 3.1.2.2), encoded by tesB.
- ATP [cytosol] + Coenzyme A [cytosol] + H+ [periplasm] + Octadecenoate (n-C18:1) [periplasm] → AMP [cytosol] + H+ [cytosol] + Octadecenoyl-CoA (n-C18:1CoA) [cytosol] + Diphosphate [cytosol]. Fatty-acid-CoA ligase (octadecenoate transport via vectoral Co-A coupling), encoded by fadD.
- H2O + Octadecenoyl-CoA (n-C18:1CoA) → Coenzyme A + H+ + Octadecenoate (n-C18:1) in the cytosol. Fatty-acid-CoA thioesterase (octadecenoate), encoded by tesB.
- ATP [cytosol] + Coenzyme A [cytosol] + H+ [periplasm] + Hexanoate (n-C6:0) [periplasm] → AMP [cytosol] + H+ [cytosol] + Hexanoyl-CoA (n-C6:0CoA) [cytosol] + Diphosphate [cytosol]. Fatty-acid-CoA ligase (hexanoate transport via vectoral Co-A coupling), encoded by fadD.
- H2O + Hexanoyl-CoA (n-C6:0CoA) → Coenzyme A + H+ + Hexanoate (n-C6:0) in the cytosol. Fatty-acid-CoA thioesterase (hexanoate), encoded by tesB.
- ATP [cytosol] + Coenzyme A [cytosol] + H+ [periplasm] + Octanoate (n-C8:0) [periplasm] → AMP [cytosol] + H+ [cytosol] + Octanoyl-CoA (n-C8:0CoA) [cytosol] + Diphosphate [cytosol]. Fatty-acid-CoA ligase (octanoate transport via vectoral Co-A coupling), encoded by fadD.
- H2O + Octanoyl-CoA (n-C8:0CoA) → Coenzyme A + H+ + Octanoate (n-C8:0) in the cytosol. Fatty-acid-CoA thioesterase (octanoate), encoded by tesB.
- Acetyl-CoA + D-Glucosamine 1-phosphate → N-Acetyl-D-glucosamine 1-phosphate + Coenzyme A + H+ in the cytosol. Glucosamine-1-phosphate N-acetyltransferase (EC 2.3.1.4, 2.3.1.157), encoded by glmU.
- N-Acetyl-D-glucosamine 1-phosphate + H+ + UTP → Diphosphate + UDP-N-acetyl-D-glucosamine in the cytosol. UDP-N-acetylglucosamine diphosphorylase (EC 2.7.7.23), encoded by glmU.
- UDP-N-acetyl-D-glucosamine + Undecaprenyl phosphate → UMP + Undecaprenyl diphospho N-acetyl-glucosamine in the cytosol. UDP-N-acetylglucosamine:undecaprenylphosphate N-acetylglucosamine -1-phosphate transferase, encoded by wecA.
- UDP-N-acetyl-D-mannosaminouronate + Undecaprenyl diphospho N-acetyl-glucosamine → H+ + UDP + Undecaprenyl-diphospho-N-acetylglucosamine-N-acetylmannosaminuronate in the cytosol. UDP-N-acetyl-D-mannosaminuronic acid transferase (EC 2.4.1.180), encoded by EcHS_A4012.
- DTDP-4-acetamido-4,6-dideoxy-D-galactose + Undecaprenyl-diphospho-N-acetylglucosamine-N-acetylmannosaminuronate → DTDP + H+ + Undecaprenyl-diphospho N-acetylglucosamine-N-acetylmannosaminuronate-N-acetamido-4,6-dideoxy-D-galactose in the cytosol. DTDP-N-4-acetamido-4,6-dideoxy-D-galactose transferase (EC 2.4.1.325), encoded by wecF.
- UDP-N-acetyl-D-glucosamine ⇌ UDP-N-acetyl-D-mannosamine in the cytosol. UDP-N-acetylglucosamine 2-epimerase (EC 5.1.3.14), encoded by EcHS_A4003.
- H2O + 2 Nicotinamide adenine dinucleotide + UDP-N-acetyl-D-mannosamine → 3 H+ + 2 Nicotinamide adenine dinucleotide - reduced + UDP-N-acetyl-D-mannosaminouronate in the cytosol. UDP-N-acetyl-D-mannosamine oxidoreductase (EC 1.1.1.336), encoded by wecC.
- Phosphoenolpyruvate + UDP-N-acetyl-D-glucosamine → Phosphate + UDP-N-acetyl-3-O-(1-carboxyvinyl)-D-glucosamine in the cytosol. UDP-N-acetylglucosamine 1-carboxyvinyltransferase (EC 2.5.1.7), encoded by murA.
- H+ + Nicotinamide adenine dinucleotide phosphate - reduced + UDP-N-acetyl-3-O-(1-carboxyvinyl)-D-glucosamine → Nicotinamide adenine dinucleotide phosphate + UDP-N-acetylmuramate in the cytosol. UDP-N-acetylenolpyruvoylglucosamine reductase (EC 1.3.1.98), encoded by murB.
- L-Alanine + ATP + UDP-N-acetylmuramate → ADP + H+ + Phosphate + UDP-N-acetylmuramoyl-L-alanine in the cytosol. UDP-N-acetylmuramoyl-L-alanine synthetase (EC 6.3.2.8), encoded by murC.
- ATP + D-Glutamate + UDP-N-acetylmuramoyl-L-alanine → ADP + H+ + Phosphate + UDP-N-acetylmuramoyl-L-alanyl-D-glutamate in the cytosol. UDP-N-acetylmuramoyl-L-alanyl-D-glutamate synthetase (EC 6.3.2.9), encoded by murD.
- Meso-2,6-Diaminoheptanedioate + ATP + UDP-N-acetylmuramoyl-L-alanyl-D-glutamate → ADP + H+ + Phosphate + UDP-N-acetylmuramoyl-L-alanyl-D-gamma-glutamyl-meso-2,6-diaminopimelate in the cytosol. UDP-N-acetylmuramoyl-L-alanyl-D-glutamyl-meso-2,6-diaminopimelate synthetase (EC 6.3.2.13), encoded by murE.
- DTTP + D-Glucose 1-phosphate + H+ → DTDPglucose + Diphosphate in the cytosol. Glucose-1-phosphate thymidylyltransferase (EC 2.7.7.24), encoded by rfbA1.
- DTDPglucose → DTDP-4-dehydro-6-deoxy-D-glucose + H2O in the cytosol. DTDPglucose 4,6-dehydratase (EC 4.2.1.46), encoded by rfbB2.
- DTDP-4-dehydro-6-deoxy-D-glucose + L-Glutamate → 2-Oxoglutarate + DTDP-4-amino-4,6-dideoxy-D-galactose in the cytosol. DTDP-4-amino-4,6-dideoxy-D-glucose transaminase (EC 2.6.1.59), encoded by wecE.
- Acetyl-CoA + DTDP-4-amino-4,6-dideoxy-D-galactose → Coenzyme A + DTDP-4-acetamido-4,6-dideoxy-D-galactose + H+ in the cytosol. DTDP-4-amino-4,6-dideoxy-D-glucose acetyltransferase (EC 2.3.1.210), encoded by wecD.
- DTDP-4-dehydro-6-deoxy-D-glucose → DTDP-4-dehydro-6-deoxy-L-mannose in the cytosol. DTDP-4-dehydrorhamnose 3,5-epimerase (EC 5.1.3.13), encoded by rfbC.
- DTDP-4-dehydro-6-deoxy-L-mannose + H+ + Nicotinamide adenine dinucleotide phosphate - reduced → DTDP-L-rhamnose + Nicotinamide adenine dinucleotide phosphate in the cytosol. DTDP-4-dehydrorhamnose reductase (EC 1.1.1.133), encoded by rfbD.
- D-Glutamate ⇌ L-Glutamate in the cytosol. Glutamate racemase (EC 5.1.1.3), encoded by murI.
- GDP-D-mannose + H2O → GMP + 2 H+ + D-Mannose 1-phosphate in the cytosol. GDP-mannose phyrophosphatase (EC 3.6.1.-, 3.6.1.21), encoded by EcHS_A2596.
- D-Fructose 6-phosphate + L-Glutamine → D-Glucosamine 6-phosphate + L-Glutamate in the cytosol. Glutamine-fructose-6-phosphate transaminase (EC 2.6.1.16), encoded by glmS.
- D-Glucosamine 1-phosphate ⇌ D-Glucosamine 6-phosphate in the cytosol. Phosphoglucosamine mutase (EC 5.4.2.10), encoded by glmM.
- D-Glucose 1-phosphate + H+ + UTP → Diphosphate + UDPglucose in the cytosol. UTP-glucose-1-phosphate uridylyltransferase (irreversible) (EC 2.7.7.9, 2.7.7.64), encoded by galU.
- H2O + 2 Nicotinamide adenine dinucleotide + UDPglucose → 3 H+ + 2 Nicotinamide adenine dinucleotide - reduced + UDP-D-glucuronate in the cytosol. UDPglucose 6-dehydrogenase (EC 1.1.1.22), encoded by ugd.
- H2O + 1D-myo-Inositol 1-phosphate → Myo-Inositol + Phosphate in the cytosol. Myo-inositol 1-phosphatase (EC 3.1.3.25), encoded by suhB.
- H2O + Undecaprenyl diphosphate → H+ + Phosphate + Undecaprenyl phosphate in the cytosol. Undecaprenyl-diphosphatase, encoded by EcHS_A0902 or pgpB or uppP.
- Undecaprenyl phosphate + Uridine 5''-diphospho-{beta}-4-deoxy-4-amino-L-arabinose → Undecaprenyl phosphate-4-amino-4-deoxy-L-arabinose + UDP in the cytosol. Undecaprenyl phosphate 4-amino-4-deoxy L-arabinose synthase, encoded by arnC.
- H2O + Undecaprenyl diphosphate → H+ + Phosphate + Undecaprenyl phosphate in the periplasm. Undecaprenyl-diphosphatase (periplasm), encoded by pgpB or uppP or EcHS_A0902.